palmidrol
Mus musculus, Comparative Toxicogenomics Database, MeSH C005958

Palmidrol binds to protein:
- Cnr2 (PMID 10688601)

Interactions in context:
- [hempseed oil co-treated with palmidrol] results in decreased expression of IL10 mRNA (PMID 33722712)
- [hempseed oil co-treated with palmidrol] results in decreased expression of IL6 mRNA (PMID 33722712)

Effects on cell and tissue processes:
- hempseed oil promotes the reaction [palmidrol affects behavioral response to formalin induced pain] (PMID 33722712)
- palmidrol affects behavioral response to formalin induced pain (PMID 33722712)
- palmidrol promotes the reaction [PNU-282987 results in decreased behavioral response to formalin induced pain], in Foot (PMID 28606623)
- palmidrol results in decreased behavioral response to formalin induced pain, in Foot (PMID 28606623)
- hempseed oil promotes the reaction [palmidrol affects behavioral response to pain] (PMID 33722712)
- palmidrol affects behavioral response to pain (PMID 33722712)
- [3-(2-hydroxy-4-(1,1-dimethylheptyl)phenyl)-4-(3-hydroxypropyl)cyclohexanol affects ethanolamine metabolic process] which results in decreased abundance of palmidrol, in Corpus Striatum (PMID 30542263)
- [3-(2-hydroxy-4-(1,1-dimethylheptyl)phenyl)-4-(3-hydroxypropyl)cyclohexanol affects ethanolamine metabolic process] which results in decreased abundance of palmidrol, in Hippocampus (PMID 30542263)
- [3-(2-hydroxy-4-(1,1-dimethylheptyl)phenyl)-4-(3-hydroxypropyl)cyclohexanol affects ethanolamine metabolic process] which results in decreased abundance of palmidrol, in Thalamus (PMID 30542263)
- [3-(2-hydroxy-4-(1,1-dimethylheptyl)phenyl)-4-(3-hydroxypropyl)cyclohexanol affects ethanolamine metabolic process] which results in decreased abundance of palmidrol, in Hypothalamus (PMID 30542263)
- [3-(2-hydroxy-4-(1,1-dimethylheptyl)phenyl)-4-(3-hydroxypropyl)cyclohexanol affects ethanolamine metabolic process] which results in decreased abundance of palmidrol, in Mesencephalon (PMID 30542263)
- [Cannabidiol affects ethanolamine metabolic process] which results in increased abundance of palmidrol, in Eye (PMID 30550613)
- [[Cannabidiol affects lipid metabolic process] which affects ethanolamine metabolic process] which results in increased abundance of palmidrol, in Eye (PMID 30550613)
- [Chlorpyrifos affects ethanolamine metabolic process] which results in decreased abundance of palmidrol, in Spleen (PMID 36858108)
- [CNR1 protein affects ethanolamine metabolic process] which results in decreased abundance of palmidrol, in Spleen (PMID 36858108)
- [Cuprizone affects ethanolamine metabolic process] which results in decreased abundance of palmidrol, in Brain (PMID 30075103)
- [Cannabidiol affects lipid metabolic process] which results in increased abundance of palmidrol, in Eye (PMID 30550613)
- [Dronabinol affects lipid metabolic process] which results in decreased abundance of palmidrol, in Cerebellum (PMID 29408467)
- [Dronabinol affects lipid metabolic process] which results in decreased abundance of palmidrol, in Thalamus (PMID 29408467)
- [Dronabinol affects lipid metabolic process] which results in decreased abundance of palmidrol, in Hypothalamus (PMID 29408467)
- [Dronabinol affects lipid metabolic process] which results in decreased abundance of palmidrol, in Mesencephalon (PMID 29408467)
- [Dronabinol affects lipid metabolic process] which results in decreased abundance of palmidrol, in Brain Stem (PMID 29408467)
- [Dronabinol affects lipid metabolic process] which results in increased abundance of palmidrol, in Corpus Striatum (PMID 29408467)
- [cyclopamine affects N-acylethanolamine metabolic process] which results in increased abundance of palmidrol, in Neural Stem Cells (PMID 33168583)
- [cyclopamine results in increased neuron differentiation] which results in increased abundance of palmidrol, in Neural Stem Cells (PMID 33168583)
